A biochemical reaction

[Equation]
S-Adenosyl-L-methionine + tRNA guanine <=> S-Adenosyl-L-homocysteine + tRNA containing N7-methylguanine

[Compounds]
  S-Adenosyl-L-methionine (C00019, C15H22N6O5S)
  S-Adenosyl-L-homocysteine (C00021, C14H20N6O5S)
  tRNA guanine (C01977, C10H14N5O8P(C5H8O6PR)n(C5H8O6PR)n)
  tRNA containing N7-methylguanine (C04160, C11H16N5O8P(C5H8O6PR)n(C5H8O6PR)n)

[Substrate-product pairs]
  S-Adenosyl-L-methionine / S-Adenosyl-L-homocysteine (RC00003)
  tRNA guanine / tRNA containing N7-methylguanine (RC00336)

This reaction is S-adenosyl-L-methionine:tRNA guanine N7-methyltransferase.
KEGG reaction R00600
Also called: S-adenosyl-L-methionine:tRNA (guanine-N7-)-methyltransferase

[Enzymes]
  tRNA (guanine46-N7)-methyltransferase (EC 2.1.1.33)

[Cross-references]
  RHEA: 42711
